# Chloroeremomycin
KEGG compound C12014
Also called: Chloroorienticin A

Properties
Formula: C73H88Cl2N10O26
Exact mass: 1590.5248
Mol weight: 1592.43
Sequence: 0 D-Leu  1 D-Tyr  2 Asn  3 D-Hpg  4 D-Hpg  5 Tyr  6 Dpg
Type: NRP
Organism: Amycolatopsis orientalis
Gene: 0-2 cepA [UP:O52819]; 3-5 cepB [UP:O52820]; 6 cepC [UP:O52821]

Pathways
Biosynthesis of vancomycin group antibiotics (map01055)
Metabolic pathways (map01100)
Biosynthesis of secondary metabolites (map01110)

Classification
Secondary metabolites in pathway maps [br08011.html] > Biosynthetic pathways and modules of secondary metabolites

Cross-references
CAS: 118395-73-6
PubChem: 14172
ChEBI: 29556
KNApSAcK: C00017622
NIKKAJI: J410.822A
